ZNF852 (Homo sapiens): relations recorded in Comparative Toxicogenomics Database

ZNF852 is affected by bisphenol A [PMID 27685785]; leflunomide [PMID 28988120]; tris(2-butoxyethyl) phosphate [PMID 29024780]; urethane [PMID 28818685].